regulation of target gene expression by AP-1 ( Toll-like receptor signaling pathway (p38 cascade) )

Organism: Homo sapiens
Source: INOH (Pathway Commons 12) MI0015348

Evidence (PubMed): 14665666

Steps in order:

Step 1. Binding
Inputs: ATF-2_p {phosphorylated at 69, phosphorylated at 71} + target gene {form 4}
Outputs: ATF-2:target gene complex
Location: nucleus
Where:
  ATF-2_p: any of ATF2
  target gene {form 4} = complex of coding region (IMR_0100839) (DNA), CRE (IGS_0000001) (DNA)
  ATF-2:target gene complex = complex of ATF-2_p {phosphorylated at 71, phosphorylated at 69}, target gene {form 4}
Evidence (PubMed): 14665666, 11274345
Follows, from another pathway: p38 cascade ( Toll-like receptor signaling pathway (p38 cascade) )
Next: step 2

Step 2. Transcription
Template: coding region (IMR_0100839) (DNA)
Product: transcript (IGS_0000037) (RNA)
Location: nucleus
Evidence (PubMed): 12620219

Genes (4): ATF2, IGS_0000001, IGS_0000037, IMR_0100839